Relations of Homo sapiens SEC14L3 in Comparative Toxicogenomics Database, through Pathway Commons

SEC14L3 is affected by Resveratrol [PMID 23557933]; benzo[a]pyrene [PMID 22316170, 27901495]; diazinon [PMID 22964155]; tebuconazole [PMID 30458266].